A biochemical reaction

Equation
(S)-Dihydroorotate + NAD+ <=> Orotate + H+ + NADH

Compounds
* NAD+ (C00003, C21H28N7O14P2)
* NADH (C00004, C21H29N7O14P2)
* H+ (C00080, H)
* Orotate (C00295, C5H4N2O4)
* (S)-Dihydroorotate (C00337, C5H6N2O4)

Substrate-product pairs
* NAD+ / NADH (RC00001)
* Orotate / (S)-Dihydroorotate (RC00051)

Pathways
* Pyrimidine metabolism (map00240)
* Metabolic pathways (map01100)
* Biosynthesis of cofactors (map01240)

Modules
* De novo pyrimidine biosynthesis, glutamine (+ PRPP) => UMP (M00051)

Name of this reaction: (S)-dihydroorotate:NAD+ oxidoreductase
KEGG reaction R01869

Enzymes
* dihydroorotate dehydrogenase (NAD+) (EC 1.3.1.14)

Orthologs
* dihydroorotate dehydrogenase electron transfer subunit (pyrDII, K02823)
* dihydroorotate dehydrogenase (NAD+) catalytic subunit (pyrDI, K17828)

Cross-references
* RHEA: 13516
